Biosynthesis of isorenieratene in Streptomyces argillaceus

Organism: Streptomyces argillaceus (NCBI taxon 41951)
Biosynthetic class: terpene
Locus: LT989886.1
Annotation: completeness unknown, quality questionable.

Compounds
- isorenieratene

Genes, in cluster order
- crtaV: 2Fe-2S ferredoxin
- crtaB: phytoene_/_squalene_synthase. predicted role: biosynthetic; domains phytoene_synt
- crtaI: phytoene desaturase. predicted role: biosynthetic, additional; domains DAO
- crtaE: geranylgeranyl pyrophosphate synthase. predicted role: biosynthetic, additional
- crtaQ: RNA_polymerase,_sigma-24_subunit. predicted role: regulatory
- crtaY: lycopene_cyclase. predicted role: biosynthetic; domains Lycopene_cycl
- crtaT: methyltransferase. predicted role: biosynthetic, additional
- crtaU: isorenieratene synthase. predicted role: biosynthetic, additional; domains DAO

References: PMID 29795673